Curated chemical-gene interactions, Comparative Toxicogenomics Database
Organism: Mus musculus

The compound affects the expression of mRNA:
- Abcb1b, Abcg4, Abhd2, Acaa2, Aco2, Acot1, Acot3, Acot4, Actg1, Acvr1b, Adam26a, Adamts5, Adat1, Adcy7, Adcyap1, Adgre1, Adgre5, Adhfe1, Afg2a, Ago4, Agt, Ahctf1, Ahcy, Ahsp, Aifm2, Aimp2, Akr1e1, Alas1, Alppl2, Anapc1, Ankrd10, Ankrd22, Ankrd6, Ap1g1, Ap3s1, Apbb1, Aplp1, Apod, Apof, Arhgap10, Arhgap24, Arid1a, Arnt, Asb12, Asb7, Asl, Atf3, Atf7ip, Atg10, Atl2, Atp1a1, Atp1b2, Atp1b4, Atp6v0d2, Avpr1a, B4galt1, Bag3, Bbc3, Bcs1l, Bivm, Bmal1, Bmp2k, Bmp4, Bmper, Bnip3, Brd2, Bub3, C1qb, C3, C8b, C9, Cabyr, Caln1, Camk2g, Camkk2, Cap2, Carf, Carhsp1, Casp14, Ccl6, Ccne1, Ccng1, Ccrl2, Cd37, Cd79a, Cdh8, Cdkal1, Cdkl2, Celf3, Celsr1, Cep41, Cers5, Cfhr1, Chchd2, Chka, Chordc1, Chrdl2, Chrna5, Chst7, Cldn1, Cldn7, Clip2, Cln8, Clpx, Cma1, Cndp1, Cnnm4, Cnot7, Cnr1, Cntn6, Cog3, Cog8, Col6a1, Col8a1, Copg1, Cort, Cpeb2, Cpn1, Crcp, Cryba1, Csf2rb, Csrp3, Cstf2t, Ctss, Cxcl10, Cxcl14, Cxcr6, Cyld, Cyp17a1, Cyp19a1, Cyp2a12, Cyp2a4, Cyp2a5, Dab2, Dbi, Ddit3, Ddx21, Ddx27, Ddx5, Defb9, Dhx33, Diaph3, Dll1, Dll4, Dnaja1, Dnajb1, Dnajb9, Dnajc5, Dnajc6, Dnase2b (PMID 18502557)
- Dnmbp, Doc2a, Dok4, Dppa4, Dtx4, Dusp10, Dusp3, Ednrb, Efhd2, Efnb1, Egfl6, Egr1, Eif2b5, Eif4a1, Elovl3, Elp4, Enpp1, Entpd3, Entpd8, Epb41l3, Epha2, Ephb4, Epx, Ern1, Ethe1, Eya3, F11, Fbxw4, Fcgr3, Fem1a, Fgd4, Fgf1, Fgf16, Fgf20, Fgf3, Fh1, Fip1l1, Fmo2, Fmo3, Fmo5, Foxe3, Foxo1, Fpr-rs4, Fst, Ftsj3, Fut7, Fzd4, G3bp1, Gabrp, Gale, Galnt4, Gata5, Gclc, Gdf10, Gemin4, Gga3, Ggnbp2, Gldc, Gnai2, Gnat1, Gne, Gng3, Gpbar1, Gpr37l1, Gpt2, Grb10, Grem2, Grik1, Grwd1, Gstm1, Gtpbp4, Gucy1b1, H1f8, H2-Ob, H3f3a, Hapln2, Hba-a1, Hbb-y, Hccs, Hck, Hcrt, Herpud1, Hes1, Hhex, Higd1a, Hnrnpd, Hnrnpl, Hoxc10, Hpse, Hsd3b1, Hsf2, Hsp90b1, Hspa4, Hspa8, Hspb1, Hspd1, Htra1, Id1, Idh3a, Igsf3, Ihh, Ikzf4, Il12rb1, Il13, Il1r2, Il23a, Il2rg, Il6ra, Impdh2, Inhba, Inpp4a, Insig2, Irf6, Itga4, Itga6, Itpka, Jarid2, Kcnc3, Kcne4, Kif9, Kifap3, Kirrel2, Klf13, Klk1, Klrk1, Kpna2, Krit1, Krt18, Krt82, Lancl2, Lat, Lep, Lgals4, Lhx1, Lix1, Lmo1, Lpin1, Lpo, Lrfn3, Lrp6, Lrrc4b, Lum, Ly6d, Lztfl1, Mafb, Magea8, Map3k6, Map3k9, Mapk10, Marcks (PMID 18502557)
- Marveld2, Mcl1, Mcpt1, Mcts1, Mdga2, Mdm2, Mef2c, Mex3b, Mgat2, Mllt10, Mmp1b, Mnx1, Mog, Morf4l2, Mrgpre, Mrpl48, Msmo1, Mst1r, Mthfr, Mtmr2, Mtpap, Mybbp1a, Mybph, Myct1, Myl1, Nampt, Ncoa2, Ncoa3, Ncoa4, Ncoa5, Ndufs5, Nectin2, Nelfa, Net1, Nfya, Nhlrc1, Nid2, Nifk, Nkd2, Nlrp5, Noct, Nog, Nop2, Nol3, Nol6, Nolc1, Nop56, Notch3, Nradd, Nrg4, Nrxn1, Nsd1, Nudt21, Nup42, Nup58, Nutm1, Nvl, Oas1h, Oat, Obp1a, Ocln, Or10d1, Or10p21, Or11l3, Or12e9, Or13a27, Or2a57, Or2b28, Or2z2, Or4a72, Or4b1d, Or52e7, Or52n20, Or56b2, Or5b121, Or5d16, Or5l13, Or5m10b, Or5p79, Or6c66, Or6c68, Or7e170, Or7g30, Or8b1d, Or8c20, Or8d6, Orc4, Osbpl8, P2rx2, P4ha1, Pabpc4, Parvb, Pbx2, Pcbp1, Pcdhb15, Pcdhb22, Pcolce, Pcsk4, Pcyt1b, Pdcd11, Pde1b, Pde4b, Pdk4, Pdlim2, Per1, Per2, Pes1, Pgm5, Phf12, Phf7, Phf8, Phkb, Phxr2, Pick1, Pigb, Pik3r1, Pitpnm2, Pkd2l2, Pla2g2c, Plekhj1, Plin2, Plk4, Pln, Pltp, Plxna2, Pmf1, Pms1, Pnlip, Pnliprp2, Podn, Polr1b, Polr1e, Por, Ppan, Ppat, Ppif, Ppp1r1b, Ppp1r3c, Prkce, Prps2, Psg19, Psmc5, Psmd12, Psme3, Ptk7, Ptprj, Ptprr, Rabep2, Ran, Rasgrp2 (PMID 18502557)
- Rbak, Rbm10, Rbms2, Rcan1, Reg4, Relb, Relt, Rem2, Repin1, Rgs13, Rhoj, Rhou, Rhpn2, Rims2, Riok2, Rnf125, Rnf150, Rora, Rpl21, Rpl37, Rplp1, Rps19, Rps2, Rps6ka3, Rps6ka4, Rrh, Rrm2, Rtn2, Rxrg, Saa4, Scarf2, Sec23b, Sec24d, Sel1l, Sema4d, Senp5, Serpina5, Serpinb1b, Serpinb8, Serpinh1, Sfswap, Sh3d19, Sigmar1, Sirt3, Ski, Slc12a4, Slc13a2, Slc16a10, Slc16a6, Slc17a6, Slc20a1, Slc25a1, Slc25a28, Slc27a2, Slc2a3, Slc35a4, Slc37a1, Slc37a4, Slc38a4, Slc39a10, Slc39a11, Slc39a8, Slc5a4b, Slc5a6, Slc6a9, Slc8b1, Slc9a9, SLFN13, Smad7, Smc4, Smo, Smpd3, Smtn, Snap29, Snx17, Snx19, Sorcs3, Sort1, Sp3, Spg7, SPIN, Spon2, Sprr4, Spry4, Sptlc2, Src, Sri, Srm, Srr, Srsf1, Sspo, St3gal1, St3gal5, St6galnac6, Stk10, Stk38, Styx, Sucnr1, Sulf1, Sult1a1, Sult4a1, Sun5, Sycp3, Syt2, Taf12, Taf5, Tas1r1, Tas2r108, Tbpl2, Tbx6, Tcaf3, Tcp1, Tec, Tek, Tesk1, Tex9, Tfap2a, Tfcp2, Tfpi2, Tgif2, Tgs1, Thbd, Thrsp, Tjp3, Tktl1, Tll2, Tlr4, Tmc4, Tmie, Tmprss4, Tnp1, Tnpo2, Tor1a, Traip, Trerf1, Trim24, Trim7, Trpm5, Tsga13, Tspan4, Ttl, Tuba1a, Tyro3, Ube2j2, Ubxn4, Ucn3, Unc119, Ung, Unk, Upk3a (PMID 18502557)
- Usp18, Usp2, Utp4, Uts2, Vasn, Vav3, Vipr1, Vkorc1l1, Vldlr, Vmn1r205, Vmn1r212, Vmn1r-ps8, Vmn2r10, Vnn1, Wdfy3, Wdr1, Wdr45, Wnk4, Wnt10b, Wnt2b, Xab2, Xpnpep2, Xrcc5, Zeb1, Zfp101, Zfp27, Noazfp, Zfp354c, Zfp40, Zfp52, Zfp612, Zfp7, Zfp84, Zkscan8, Zmym3 (PMID 18502557)

The compound results in decreased expression of mRNA:
- Gbp2b, Krt8, Ltf, Mucl1, Tafa5 (PMID 21621594)
- Chp1, Foxg1, Pla2g4a, Ptch1 (PMID 23836430)
- Dhfr, Mthfr, Mtrr (PMID 30502384)
- Cpt1b, Pltp (PMID 18502557)
- Dkk1, Tagln (PMID 17320366)
- Mat1a, Mat2a (PMID 22193356)
- Mir22 (PMID 29777724)

The compound results in increased mutagenesis of gene:
- Bcor, Btbd35f20, Cldn34c1, Hdac6, Mycs, Ndp, Plp2, Pqbp1, Shroom4, Slc6a14, Spin2d, Sytl5, Uxt, Wdr44 (PMID 22806879)

The compound results in increased expression of mRNA:
- Fmo2, Lias, Serinc3, Tex261, Zfp459 (PMID 21621594)
- Bax, Casp3, Endog, Trp53 (PMID 23836430)
- Itgb1, Vegfa (PMID 37059214)
- Slc19a1 (PMID 30502384)

The compound results in increased expression of protein:
- Casp3, Crp, Csf3, Nos2 (PMID 33845614)
- Dhfr, Tyms (PMID 22484375)
- Il1b, Tnf (PMID 34802285)
- Sod2 (PMID 25575725)

The compound results in decreased expression of protein:
- Dhfr, Gfap (PMID 30502384)
- Mat1a, Mat2a (PMID 22193356)
- Icam1 (PMID 25575725)
- Tnf (PMID 21452922)

The compound results in decreased activity of protein:
- Cat, Sod1 (PMID 33845614)
- Dhfr (PMID 22806879)

The compound results in increased cleavage of protein:
- Casp3 (PMID 23836430)

The compound results in increased expression of protein modified form:
- Chek1 (PMID 22484375)

The compound results in increased activity of protein:
- Gpt (PMID 33845614)

The compound results in increased phosphorylation of protein:
- Rb1 (PMID 22484375)

Interactions in context:
- ABCC2 protein affects the export of the compound (PMID 22095822)
- ABCC2 protein affects the reaction [Fosinopril affects the export of the compound] (PMID 22095822)
- ABCC2 protein affects the transport of the compound (PMID 16611851)
- ABCC3 mRNA results in decreased susceptibility to the compound (PMID 16918715)
- ABCC5 mRNA results in decreased susceptibility to the compound (PMID 16918715)
- ABCC5 protein results in decreased susceptibility to the compound (PMID 16918715)
- ABCG2 mRNA results in decreased susceptibility to the compound (PMID 16918715)
- ATM mRNA results in decreased susceptibility to the compound (PMID 16918715)
- ATM protein results in decreased susceptibility to the compound (PMID 16918715)
- Apigenin inhibits the reaction [the compound results in increased expression of CASP3 protein] (PMID 33845614)
- Apigenin inhibits the reaction [the compound results in decreased activity of CAT protein] (PMID 33845614)
- the compound promotes the reaction [E2F1 protein binds to CHEK1 promoter] (PMID 22484375)
- Apigenin inhibits the reaction [the compound results in increased expression of CRP protein] (PMID 33845614)
- Apigenin inhibits the reaction [the compound results in increased expression of CSF3 protein] (PMID 33845614)
- DHFR mRNA results in decreased susceptibility to the compound (PMID 16918715)
- DHFR protein results in decreased susceptibility to the compound (PMID 16918715)
- the compound promotes the reaction [E2F1 protein binds to DHFR promoter] (PMID 22484375)
- EGFR mRNA results in decreased susceptibility to the compound (PMID 16918715)
- Folic Acid inhibits the reaction [the compound results in decreased expression of GFAP mRNA] (PMID 30502384)
- Folic Acid inhibits the reaction [the compound results in decreased expression of GFAP protein] (PMID 30502384)
- Apigenin inhibits the reaction [the compound results in increased activity of GPT protein] (PMID 33845614)
- Catechin inhibits the reaction [the compound results in increased activity of GPT protein] (PMID 34802285)
- [the compound co-treated with carvone] results in increased expression of HIF1A mRNA (PMID 37059214)
- HNF4A protein results in increased secretion of the compound (PMID 27160211)
- [Cyclophosphamide co-treated with the compound co-treated with Fluorouracil] results in decreased expression of IL10 protein (PMID 31651976)
- [Cyclophosphamide co-treated with the compound co-treated with Fluorouracil] results in decreased expression of IL1A protein (PMID 31651976)
- Catechin inhibits the reaction [the compound results in increased expression of IL1B protein] (PMID 34802285)
- [Cyclophosphamide co-treated with the compound co-treated with Fluorouracil] results in decreased expression of IL1B protein (PMID 31651976)
- [Cyclophosphamide co-treated with the compound co-treated with Fluorouracil] results in decreased expression of IL3 protein (PMID 31651976)
- [carvone co-treated with the compound] results in increased expression of ITGB1 mRNA (PMID 37059214)
- Folic Acid inhibits the reaction [the compound results in decreased expression of MTHFR mRNA] (PMID 30502384)
- [MTHFR gene mutant form co-treated with the compound] results in increased abundance of Homocysteine (PMID 19593106)
- MTHFR gene mutant form results in increased susceptibility to the compound (PMID 19593106)
- MTHFR protein affects the susceptibility to the compound (PMID 18551038)
- Folic Acid inhibits the reaction [the compound results in decreased expression of MTRR mRNA] (PMID 30502384)
- MYC mRNA results in decreased susceptibility to the compound (PMID 16918715)
- Apigenin inhibits the reaction [the compound results in increased expression of NOS2 protein] (PMID 33845614)
- NQO1 mRNA results in decreased susceptibility to the compound (PMID 16918715)
- SLC19A1 protein results in increased susceptibility to the compound (PMID 12396629)
- SLC22A7 protein results in increased uptake of the compound (PMID 12065749)
- Apigenin inhibits the reaction [the compound results in decreased activity of SOD1 protein] (PMID 33845614)
- SOD1 mRNA results in decreased susceptibility to the compound (PMID 16918715)
- Catechin inhibits the reaction [the compound results in increased expression of TNF protein] (PMID 34802285)
- [Cyclophosphamide co-treated with the compound co-treated with Fluorouracil] results in decreased expression of TNF protein (PMID 31651976)
- TRP53 mRNA results in decreased susceptibility to the compound (PMID 16918715)
- TRP53 protein results in decreased susceptibility to the compound (PMID 16918715)
- [the compound co-treated with carvone] results in increased expression of VEGFA mRNA (PMID 37059214)

Effects on cell and tissue processes:
- [the compound results in decreased aerobic electron transport chain] which affects fatty acid oxidation, in Liver, Mitochondria, Liver (PMID 38676573)
- [Cyclophosphamide co-treated with the compound co-treated with Fluorouracil] results in decreased apical dendrite arborization, in CA1 Region, Hippocampal, CA3 Region, Hippocampal (PMID 31651976)
- the compound results in increased apoptotic process, in Embryo, Mammalian, Telencephalon, Neuroepithelial Cells (PMID 23836430)
- the compound results in increased apoptotic process, in Embryo, Mammalian, Rhombencephalon, Neuroepithelial Cells (PMID 23836430)
- [Cyclophosphamide co-treated with the compound co-treated with Fluorouracil] results in decreased basal dendrite arborization, in CA1 Region, Hippocampal, CA3 Region, Hippocampal (PMID 31651976)
- the compound results in decreased cell population proliferation, in Embryo, Mammalian, Telencephalon, Neuroepithelial Cells (PMID 23836430)
- the compound results in decreased cell population proliferation, in Embryo, Mammalian, Rhombencephalon, Neuroepithelial Cells (PMID 23836430)
- the compound results in increased cellular response to methotrexate, in Embryo, Mammalian (PMID 22806879)
- the compound affects central nervous system development, in Embryo, Mammalian, Neural Tube (PMID 23836430)
- the compound affects chromosome organization, in Embryo, Mammalian (PMID 22806879)
- Apigenin inhibits the reaction [[the compound affects creatinine metabolic process] which results in increased abundance of Creatinine], in Serum (PMID 33845614)
- the compound affects creatinine metabolic process, in Serum (PMID 33845614)
- [the compound affects creatinine metabolic process] which results in increased abundance of Creatinine, in Serum (PMID 33845614)
- Apigenin inhibits the reaction [[the compound results in increased detection of oxidative stress] which results in decreased abundance of Glutathione], in Erythrocytes (PMID 33845614)
- Apigenin inhibits the reaction [[the compound results in increased detection of oxidative stress] which results in decreased abundance of Glutathione], in Liver (PMID 33845614)
- Apigenin inhibits the reaction [[the compound results in increased detection of oxidative stress] which results in decreased abundance of Glutathione], in Kidney (PMID 33845614)
- Apigenin inhibits the reaction [[the compound results in increased detection of oxidative stress] which results in decreased glutathione peroxidase activity], in Erythrocytes (PMID 33845614)
- Apigenin inhibits the reaction [[the compound results in increased detection of oxidative stress] which results in increased abundance of Malondialdehyde], in Erythrocytes (PMID 33845614)
- Apigenin inhibits the reaction [[the compound results in increased detection of oxidative stress] which results in increased abundance of Malondialdehyde], in Liver (PMID 33845614)
- Apigenin inhibits the reaction [[the compound results in increased detection of oxidative stress] which results in increased abundance of Malondialdehyde], in Kidney (PMID 33845614)
- Catechin inhibits the reaction [[the compound results in increased detection of oxidative stress] which results in increased abundance of Nitric Oxide], in Liver (PMID 34802285)
- the compound results in increased detection of oxidative stress, in Liver (PMID 33845614, 34802285)
- the compound results in increased detection of oxidative stress, in Kidney (PMID 33845614)
- the compound results in increased detection of oxidative stress, in Erythrocytes (PMID 33845614)
- [the compound results in increased detection of oxidative stress] which results in decreased abundance of Glutathione, in Erythrocytes (PMID 33845614)
- [the compound results in increased detection of oxidative stress] which results in decreased abundance of Glutathione, in Liver (PMID 33845614)
- [the compound results in increased detection of oxidative stress] which results in decreased abundance of Glutathione, in Kidney (PMID 33845614)
- [the compound results in increased detection of oxidative stress] which results in decreased glutathione peroxidase activity, in Erythrocytes (PMID 33845614)
- [the compound results in increased detection of oxidative stress] which results in decreased glutathione peroxidase activity, in Liver (PMID 33845614)
- [the compound results in increased detection of oxidative stress] which results in decreased glutathione peroxidase activity, in Kidney (PMID 33845614)
- [the compound results in increased detection of oxidative stress] which results in increased abundance of Malondialdehyde, in Kidney (PMID 33845614)
- [the compound results in increased detection of oxidative stress] which results in increased abundance of Malondialdehyde, in Erythrocytes (PMID 33845614)
- [the compound results in increased detection of oxidative stress] which results in increased abundance of Malondialdehyde, in Liver (PMID 33845614)
- [the compound results in increased detection of oxidative stress] which results in increased abundance of Nitric Oxide, in Liver (PMID 34802285)
- Catechin inhibits the reaction [[the compound affects glutathione metabolic process] which results in decreased abundance of Glutathione], in Liver (PMID 34802285)
- the compound affects glutathione metabolic process, in Liver (PMID 34802285)
- [the compound affects glutathione metabolic process] which results in decreased abundance of Glutathione, in Liver (PMID 34802285)
- Apigenin inhibits the reaction [the compound results in decreased glutathione peroxidase activity], in Erythrocytes (PMID 33845614)
- Apigenin inhibits the reaction [the compound results in decreased glutathione peroxidase activity], in Liver (PMID 33845614)
- Apigenin inhibits the reaction [the compound results in decreased glutathione peroxidase activity], in Kidney (PMID 33845614)
- Catechin inhibits the reaction [the compound results in decreased glutathione peroxidase activity], in Liver (PMID 34802285)
- the compound results in decreased glutathione peroxidase activity, in Liver (PMID 33845614, 34802285)
- the compound results in decreased glutathione peroxidase activity, in Erythrocytes (PMID 33845614)
- Apigenin inhibits the reaction [the compound results in increased L-aspartate:2-oxoglutarate aminotransferase activity], in Serum (PMID 33845614)
- Catechin inhibits the reaction [the compound results in increased L-aspartate:2-oxoglutarate aminotransferase activity], in Serum (PMID 34802285)
- the compound results in increased L-aspartate:2-oxoglutarate aminotransferase activity, in Serum (PMID 33845614, 34802285)
- Catechin inhibits the reaction [the compound results in increased leukocyte migration involved in inflammatory response], in Liver (PMID 34802285)
- the compound results in increased leukocyte migration involved in inflammatory response, in Liver (PMID 34802285)
- Catechin inhibits the reaction [the compound results in increased lipid droplet formation], in Liver (PMID 34802285)
- the compound results in increased lipid droplet formation, in Liver (PMID 34802285)
- Catechin inhibits the reaction [[the compound results in increased lipid oxidation] which results in increased abundance of Malondialdehyde], in Liver (PMID 34802285)
- the compound results in increased lipid oxidation, in Liver (PMID 34802285)
- [the compound results in increased lipid oxidation] which results in increased abundance of Malondialdehyde, in Liver (PMID 34802285)
- [Cyclophosphamide co-treated with the compound co-treated with Fluorouracil] results in decreased long-term memory (PMID 31651976)
- the compound results in increased negative regulation of mitotic cell cycle, in Melanocytes, Cell Line, Tumor (PMID 22484375)
- [the compound co-treated with 7-hydroxystaurosporine] results in increased positive regulation of apoptotic process, in Melanocytes, Cell Line, Tumor (PMID 22484375)
- the compound results in increased positive regulation of apoptotic process, in Spleen (PMID 19593106)
- the compound results in increased positive regulation of apoptotic process, in Spinal Cord (PMID 30502384)
- MTHFR gene mutant form promotes the reaction [the compound results in increased positive regulation of apoptotic process], in Spleen (PMID 19593106)
- [Cyclophosphamide co-treated with the compound co-treated with Fluorouracil] results in increased positive regulation of dendritic spine morphogenesis, in CA1 Region, Hippocampal, Dendritic Spines (PMID 31651976)
- [Cyclophosphamide co-treated with the compound co-treated with Fluorouracil] results in increased positive regulation of dendritic spine morphogenesis, in CA3 Region, Hippocampal, Dendritic Spines (PMID 31651976)
- [MTHFR gene mutant form co-treated with the compound] affects pyrimidine deoxyribonucleotide metabolic process, in Spleen (PMID 19593106)
- Catechin inhibits the reaction [the compound results in decreased superoxide dismutase activity], in Liver (PMID 34802285)
- the compound results in decreased superoxide dismutase activity, in Liver (PMID 34802285)
- the compound results in increased superoxide dismutase activity, in Liver (PMID 37939893)

Compound: Methotrexate (MeSH D008727)
